Relations of Homo sapiens STRADA in PhosphoSitePlus, through Pathway Commons

STRADA has its phosphorylation controlled by STK11 [PMID 12805220].